# Oculo-dento-digital syndrome
Organism: Homo sapiens
Source: DisGeNet, disease

Members (4):
1. GJA1, PTCH1, PTCH2, SUFU